Organism: Mus musculus
Source: PhosphoSitePlus kinase-substrate dataset
Notation: residue and position, then seven residues on each side, with modifiable residues in lower case

Substrates (3):
- Map3k3 (mitogen-activated protein kinase kinase kinase 3): S526 MSGTGIRsVTGTPYW in Pkinase (in vivo)
- Mapk13 (mitogen-activated protein kinase 13): Y182 TDTEMtGyVVTRWYR in Pkinase (in vivo, human kinase); T180 RHTDTEMtGyVVTRW in Pkinase (in vivo, human kinase)
- Mapk14 (mitogen-activated protein kinase 14): T180 RHtDDEMtGyVAtRW in Pkinase (in vivo, human kinase); Y182 tDDEMtGyVAtRWYR in Pkinase (in vivo, human kinase)

Kinase: Map2k3 (mitogen-activated protein kinase kinase 3)
